Equation: 7alpha,12alpha-dihydroxy-3-oxochol-24-oyl-CoA + NAD(+) = 7alpha,12alpha-dihydroxy-3-oxochol-4-en-24-oyl-CoA + NADH + H(+)
Left side:
- 7alpha,12alpha-dihydroxy-3-oxochol-24-oyl-CoA [3-oxocholoyl-CoA(4−)]: CHEBI:136700; formula C45H68N7O20P3S, charge -4; SMILES C[C@H](CCC(=O)SCCNC(=O)CCNC(=O)[C@H](O)C(C)(C)COP(=O)([O-])OP(=O)([O-])OC[C@H]1O[C@@H](n2cnc3c(N)ncnc32)[C@H](O)[C@@H]1OP(=O)([O-])[O-])[C@H]1CC[C@H]2[C@@H]3[C@H](O)C[C@@H]4CC(=O)CC[C@]4(C)[C@H]3C[C@H](O)[C@]12C
- NAD(+) [NAD(1−)]: CHEBI:57540; formula C21H26N7O14P2, charge -1; SMILES NC(=O)c1ccc[n+]([C@@H]2O[C@H](COP(=O)([O-])OP(=O)([O-])OC[C@H]3O[C@@H](n4cnc5c(N)ncnc54)[C@H](O)[C@@H]3O)[C@@H](O)[C@H]2O)c1
Right side:
- 7alpha,12alpha-dihydroxy-3-oxochol-4-en-24-oyl-CoA [7α,12α-dihydroxy-3-oxochol-4-en-24-oyl-CoA(4−)]: CHEBI:132977; formula C45H66N7O20P3S, charge -4; SMILES C[C@H](CCC(=O)SCCNC(=O)CCNC(=O)[C@H](O)C(C)(C)COP(=O)([O-])OP(=O)([O-])OC[C@H]1O[C@@H](n2cnc3c(N)ncnc32)[C@H](O)[C@@H]1OP(=O)([O-])[O-])[C@H]1CC[C@H]2[C@@H]3[C@H](O)CC4=CC(=O)CC[C@]4(C)[C@H]3C[C@H](O)[C@]12C
- NADH [NADH(2−)]: CHEBI:57945; formula C21H27N7O14P2, charge -2; SMILES NC(=O)C1=CN([C@@H]2O[C@H](COP(=O)([O-])OP(=O)([O-])OC[C@H]3O[C@@H](n4cnc5c(N)ncnc54)[C@H](O)[C@@H]3O)[C@@H](O)[C@H]2O)C=CC1
- H(+) [hydron]: CHEBI:15378; formula H, charge 1; SMILES [H+]
Reaction SMILES (left to right): [H][C@@]12CC(=O)CC[C@]1(C)[C@@]1([H])C[C@H](O)[C@@]3(C)[C@@]([H])(CC[C@]3([H])[C@]([H])(C)CCC(=O)SCCNC(=O)CCNC(=O)[C@H](O)C(C)(C)COP(=O)([O-])OP(=O)([O-])OC[C@H]3O[C@@H](N4C=NC5=C4N=CN=C5N)[C@H](O)[C@@H]3OP(=O)([O-])[O-])[C@]1([H])[C@H](O)C2.NC(=O)C1=CC=C[N+]([C@@H]2O[C@H](COP(=O)([O-])OP(=O)([O-])OC[C@H]3O[C@@H](N4C=NC5=C4N=CN=C5N)[C@H](O)[C@@H]3O)[C@@H](O)[C@H]2O)=C1>>[H][C@@]12CC[C@]([H])([C@]([H])(C)CCC(=O)SCCNC(=O)CCNC(=O)[C@H](O)C(C)(C)COP(=O)([O-])OP(=O)([O-])OC[C@H]3O[C@@H](N4C=NC5=C4N=CN=C5N)[C@H](O)[C@@H]3OP(=O)([O-])[O-])[C@@]1(C)[C@@H](O)C[C@@]1([H])[C@@]2([H])[C@H](O)CC2=CC(=O)CC[C@@]21C.NC(=O)C1=CN([C@@H]2O[C@H](COP(=O)([O-])OP(=O)([O-])OC[C@H]3O[C@@H](N4C=NC5=C4N=CN=C5N)[C@H](O)[C@@H]3O)[C@@H](O)[C@H]2O)C=CC1.[H+]
Status: approved, chemically balanced.

Enzymes curated in Swiss-Prot (1 proteins, 1 organisms):
- Clostridium scindens (strain JCM 10418 / VPI 12708): baiCD (P19410; experimental; PMID:18047844)

Literature: PMID:32555455, PMID:18047844

Enzyme classification: EC 1.3.1.115, 3-oxocholoyl-CoA 4-desaturase
Cross-references: MetaCyc BAI3OXO-OXRED-RXN
Rhea entry RHEA:56664.
